Curated chemical-gene interactions, Comparative Toxicogenomics Database
Organism: Bos taurus

Interactions in context:
- the compound inhibits the reaction [3,3',4,5'-tetrahydroxystilbene inhibits the reaction [TNF protein results in increased expression of ICAM1 protein]] (PMID 16243536)

Compound: zinc protoporphyrin (MeSH C017803)
